Organisms with evidence: Bacillus subtilis subsp. subtilis str. 168, Escherichia coli str. K-12 substr. MG1655, Staphylococcus aureus, Bacillus spizizenii str. W23, Escherichia coli
Source: MetaCyc
The source copy stores no step order; order and directions below are inferred from shared metabolites.

Reaction steps:
1. UDP-N-acetyl-α-D-glucosamine + di-trans,octa-cis-undecaprenyl phosphate => N-acetyl-α-D-glucosaminyldiphospho-ditrans,octacis-undecaprenol + UMP (EC 2.7.8.33)
   enzyme: UDP-N-acetylglucosamine—undecaprenyl-phosphate N-acetylglucosaminephosphotransferase [Bacillus subtilis], encoded by tagO (BSU35530); inhibited by a tunicamycin; located in plasma membrane (sensu Gram-positive Bacteria)
   enzyme: UDP-N-acetylglucosamine—undecaprenyl-phosphate N-acetylglucosaminephosphotransferase [Escherichia coli], encoded by rfe (b3784); cofactors: Mg2+; activated by CHAPS; inhibited by a tunicamycin; located in inner membrane (sensu Gram-negative Bacteria), cell wall (sensu Gram-negative Bacteria)
   enzyme: UDP-N-acetylglucosamine—undecaprenyl-phosphate N-acetylglucosaminephosphotransferase [Staphylococcus aureus], encoded by tarO (X5EH87); inhibited by a tunicamycin
   enzyme: undecaprenyl-phosphate N-acetylglucosaminyl 1-phosphate transferase [Bacillus subtilis], encoded by tarO (Q3V4K4); inhibited by a tunicamycin
   enzyme: UDP-N-acetylglucosamine—undecaprenyl-phosphate N-acetylglucosaminephosphotransferase, gene not recorded
   enzyme: UDP-N-acetylglucosamine-undecaprenyl-phosphate N-acetylglucosaminephosphotransferase [Escherichia coli], encoded by wecA
2. UDP-α-D-galactose + N-acetyl-α-D-glucosaminyldiphospho-ditrans,octacis-undecaprenol => α-D-galactosyl-(1→3)-N-acetyl-α-D-glucosaminyl-diphospho-ditrans,octacis-undecaprenol + UDP + H+ (EC 2.4.1.343)
   enzyme: UDP-Gal:α-D-GlcNAc-diphosphoundecaprenol α-1,3-galactosyltransferase [Escherichia coli], encoded by wclR (B5T072); cofactors: Mg2+
3. dTDP-β-L-rhamnose + α-D-galactosyl-(1→3)-N-acetyl-α-D-glucosaminyl-diphospho-ditrans,octacis-undecaprenol => dTDP + alpha-L-Rha-(1->2)-alpha-D-Gal-(1->3)-alpha-D-GlcNAc-PP-Und + H+ (EC 2.4.1.-)
   enzyme: UDP-Rha:alpha-D-Gal-(1,3)-alpha-D-GlcNAc-PP-Und alpha-(1,2)-rhamnosyltransferase, gene not recorded
4. dTDP-β-L-rhamnose + alpha-L-Rha-(1->2)-alpha-D-Gal-(1->3)-alpha-D-GlcNAc-PP-Und => dTDP + alpha-L-Rha-(1->2)-alpha-L-Rha-(1->2)-alpha-D-Gal-(1->3)-alpha-D-GlcNAc-PP-Und + H+ (EC 2.4.1.-)
   enzyme: UDP-Rha:alpha-L-Rha-(1,2)-alpha-D-Gal-(1,3)-alpha-D-GlcNAc-PP-Und alpha-(1,2)-rhamnosyltransferase, gene not recorded
5. UDP-N-acetyl-α-D-glucosamine <=> UDP-N-acetyl-α-D-mannosamine (EC 5.1.3.14)
   enzyme: UDP-N-acetylglucosamine 2-epimerase [Bacillus subtilis], encoded by mnaA (B7ZDM2)
   enzyme: UDP-N-acetyl glucosamine 2-epimerase [Staphylococcus aureus], encoded by mnaA (Q9REV4); inhibited by a tunicamycin
   enzyme: UDP-N-acetylglucosamine 2-epimerase [Escherichia coli], encoded by wecB (b3786); activated by UDP-N-acetyl-α-D-glucosamine; located in cytosol
   enzyme: UDP-N-acetylglucosamine 2-epimerase [Bacillus subtilis], encoded by mnaA (BSU35660); located in cytosol
6. UDP-N-acetyl-α-D-mannosamine + alpha-L-Rha-(1->2)-alpha-L-Rha-(1->2)-alpha-D-Gal-(1->3)-alpha-D-GlcNAc-PP-Und => beta-D-ManNAc-(1->2)-alpha-L-Rha-(1->2)-alpha-L-Rha-(1->2)-alpha-D-Gal-(1->3)-alpha-D-GlcNAc-PP-Und + UDP + H+ (EC 2.4.1.-)
   enzyme: UDP-ManNAc:alpha-L-Rha-(1,2)-alpha-L-Rha-(1,2)-alpha-D-Gal-(1,3)-alpha-D-GlcNAc-PP-Und beta-(1,2)-N-acetyl-D-mannosaminyltransferase, gene not recorded
   follows step 4
7. beta-D-ManNAc-(1->2)-alpha-L-Rha-(1->2)-alpha-L-Rha-(1->2)-alpha-D-Gal-(1->3)-alpha-D-GlcNAc-PP-Und + H+ [out] => beta-D-ManNAc-(1->2)-alpha-L-Rha-(1->2)-alpha-L-Rha-(1->2)-alpha-D-Gal-(1->3)-alpha-D-GlcNAc-PP-Und [out] + H+
   enzyme: Escherichia coli O:1B antigen repeat unit flippase, gene not recorded
8. 2 beta-D-ManNAc-(1->2)-alpha-L-Rha-(1->2)-alpha-L-Rha-(1->2)-alpha-D-Gal-(1->3)-alpha-D-GlcNAc-PP-Und => Escherichia coli serotype O:1B O antigen/Salmonella enterica serotype O:42 O antigen + di-trans,octa-cis-undecaprenyl diphosphate + H+ (EC 2.4.99.-)
   enzyme: Escherichia coli O:1B antigen polymerase, gene not recorded
   follows step 6

Genes (7): tagO, rfe, tarO, wecA, wclR, mnaA, wecB

Pathway name: Escherichia coli serotype O:1B/Salmonella enterica serotype O:42 O antigen biosynthesis

Identifier: PWY-8237
Synonyms: Salmonella enterica group T O antigen biosynthesis
Pathway class: O-Antigen Biosynthesis
Expected taxonomic range: Bacteria
